Reaction: H(+) + H2O2 + chloride = hypochlorous acid + H2O
Mass and charge balanced.
Compounds:
- H(+) (MNXM1; mnx:PROTON), H, charge 1, SMILES [H+]
- H2O2 (MNXM732620; chebi:16240), H2O2, charge 0, SMILES [H]OO[H]
- chloride (MNXM735978; chebi:17996), Cl, charge -1, SMILES [Cl-]
- hypochlorous acid (MNXM733724; chebi:24757), HClO, charge 0, SMILES [H]OCl
- H2O (WATER; mnx:WATER), H2O, charge 0, SMILES [H]O[H]

The same reaction in each source database:
- BiGG: H2O H2O + Hypochlorous acid = Chloride + H+ + Hydrogen peroxide
- BiGG: H2O H2O + Hypochlorous acid = H+ + Hydrogen peroxide + Chloride
- BiGG: H2O H2O + Hypochlorous acid = Hydrogen peroxide + H+ + Chloride
- KEGG: Cl- + Hydrogen peroxide + H+ <=> Hypochlorous acid + H2O
- MetaCyc: chloride + hydrogen peroxide + H+ => hypochlorous acid + H2O
- Rhea: chloride + H2O2 + H(+) = hypochlorous acid + H2O
- ModelSEED: H2O2 + H+ + Cl- = H2O + Hypochlorous acid
- VMH: Hydrogen peroxide + h + Chloride => Water + hypochlorous acid
- VMH: h + Chloride + Hydrogen peroxide => Water + hypochlorous acid
- VMH: h + Hydrogen peroxide + Chloride => Water + hypochlorous acid

Names: RE2513; chloride:hydrogen-peroxide oxidoreductase (hypochlorite-forming); chloride peroxygenase; MPO; R09564; myeloperoxidase; verdoperoxidase
EC numbers: 1.11.2.2 (myeloperoxidase)
Source identifiers: BiGG RE2513C, BiGG RE2513E, BiGG RE2513L, BiGG RE2513N, KEGG R09564, MetaCyc RXN-11818, Rhea 28218, ModelSEED rxn16408, VMH RE2513C, VMH RE2513E, VMH RE2513L, VMH RE2513N
MetaNetX MNXR103687
